EC 1.1.1.85: 3-isopropylmalate dehydrogenase (BRENDA) (part 5 of 8)
Reaction: (2R,3S)-3-isopropylmalate + NAD+ = (2S)-2-isopropyl-3-oxosuccinate + NADH + H+

Specific activity:
- radiochemical assay; Salmonella enterica subsp. enterica serovar Typhimurium [Searles 1988]
- the specific activities of ancIPMDH-IQ and ancIPMDHML are, respectively, 3.1fold and 2.1fold greater than that of Thermus thermophilus IPMDH at 25°C. At 70°C, the specificity activities of the ancestral IPMDHs are greater than those of the mesophilic IPMDHs but smaller than that of the thermophilic enzyme; synthetic construct [Furukawa 2020]
- 0.54 µmol/min/mg (slow electrophoretic form); Pseudomonas aeruginosa [Rabin 1969]
- 1.87 µmol/min/mg (acIPMDH-ML, pH 8.0, 25°C); synthetic construct [Furukawa 2020]
- 10.5 µmol/min/mg; Weizmannia coagulans [Sekiguchi 1984]
- 13.9 µmol/min/mg (wild-type); Bacillus subtilis [Ohkuri 2007]
- 138.2 µmol/min/mg; Acidithiobacillus ferrooxidans [Kawaguchi 1993]
- 15.9 µmol/min/mg (pH 8.0); Sulfurisphaera tokodaii [Suzuki 1997]
- 18.4 µmol/min/mg; Saccharomyces cerevisiae [Kohlhaw 1988]
- 19.3 µmol/min/mg; Saccharomyces cerevisiae [Hsu 1980]
- 19.4 µmol/min/mg (55°C); Sulfolobus sp. [Yoda 1995]
- 19.4 µmol/min/mg (pH 7.0, 55°C); Sulfolobus sp. [Yoda 1995]
- 2.76 µmol/min/mg (ancIPMDH-IQ, pH 8.0, 25°C); synthetic construct [Furukawa 2020]
- 38.5 µmol/min/mg (ancIPMDH-IQ, pH 8.0, 70°C); synthetic construct [Furukawa 2020]
- 39.1 µmol/min/mg (acIPMDH-ML, pH 8.0, 70°C); synthetic construct [Furukawa 2020]
- 4.7 µmol/min/mg (mutant E253A); Bacillus subtilis [Ohkuri 2007]
- 5.2 µmol/min/mg (mutant E253W); Bacillus subtilis [Ohkuri 2007]
- 5.9 µmol/min/mg (mutant E253G); Bacillus subtilis [Ohkuri 2007]
- 54 µmol/min/mg; Salmonella enterica subsp. enterica serovar Typhimurium [Parsons 1970]
- 7 µmol/min/mg (mutant E253Q); Bacillus subtilis [Ohkuri 2007]
- 7.4 µmol/min/mg (mutant E253I); Bacillus subtilis [Ohkuri 2007]
- 7.6 µmol/min/mg (mutant E253F); Bacillus subtilis [Ohkuri 2007]
- 7.6 µmol/min/mg (mutant E253L); Bacillus subtilis [Ohkuri 2007]
- 9 µmol/min/mg (mutant E253V); Bacillus subtilis [Ohkuri 2007]

Function:
- physical interaction between isopropylmalate isomerase (IPMI) and isopropylmalate dehydrogenases (IPMDHs) in planta. Because the anti-IPMDH antibody recognizes all three IPMDHs, it is not certain which IPMDHs actually interact with LeuC in planta. The complex formation may represent a new regulatory mechanism controlling Met chain-elongation and/or Leu biosynthesis; Arabidopsis thaliana [Chen 2021]
- evolution (for a new phenotypic trait to appear, a genetic mutation is not strictly needed, whereas environmental conditions may play an arbitrary role in enabling or not promiscuous phenotypes. D-malate metabolism is made possible by leucine deprivation, which is a priori unrelated); Escherichia coli [Khan 2020]
- metabolism (IPMDH1 is the major enzyme that participates in Met chain-elongation pathway); Arabidopsis thaliana [Chen 2021]
- metabolism (IPMDH2 and IPMDH3 are functionally redundant in Leu biosynthesis with IPMDH3 playing a larger role than IPMDH2); Arabidopsis thaliana [Chen 2021]
- metabolism (leuB plays a very important roles in regulating fatty acid synthesis in Mucor circinelloides); Mucor circinelloides [Tang 2020]
- metabolism (the enzyme is involved in leucine biosynthesis); Shewanella benthica, Shewanella oneidensis [Ohmae 2018]
- metabolism (upon leucine starvation, the physiological concentration of the enzyme raises to a level that is sufficient for metabolizing D-malate thanks to substrate promiscuity. Under these conditions, the enzyme must also play its native role in leucine biosynthesis so the enzyme is phenotypically active in two core metabolic pathways at the same time); Escherichia coli [Khan 2020]
- physiological function (isoforms IPMDH2 and IPMDH3 proteins exhibit significantly higher activity toward 3-isopropylmalate than isoform IPMDH1. Single mutants of isoforms IPMDH2 or IPMDH3 lack a discernible phenotype. A ipmdh2 ipmdh3 double mutant is lethal in male gametophytes and has reduced transmission through female gametophytes. The aborted pollen grains are small, abnormal in cellular structure, and arrested in germination. Half of the double mutant embryo sacs exhibits slowed development. The IPMDH2/ipmdh2 ipmdh3/ipmdh3 genotype exhibits abnormal vegetative phenotypes. This mutant and a triple mutant containing one allele of IPMDH2 or IPMDH3 have decreased leucine biosynthetic enzyme activities and lower free leucine concentrations); Arabidopsis thaliana [He 2011b]
- physiological function (the enzyme is involved in the leucine biosynthetic pathway); Sulfurisphaera tokodaii [Miyazaki 2001]
- physiological function (the enzyme is involved in the third step of the leucine biosynthesis pathway); Thermus thermophilus [Akanuma 2019]

Expression:
- up-regulated (induced upon leucine starvation); Escherichia coli [Khan 2020]

Localisation:
- chloroplast (the enzyme contains a transit peptide); Arabidopsis thaliana [Nozawa 2005]
- cytosol; Sulfolobus sp. [Yoda 1995]

Source tissue:
- tissue specific expression of genes IMD1, IMD2, and IMD3, overview; Arabidopsis thaliana [Nozawa 2005]
- cauline leaf (high expression level of IMD3 and IMD2); Arabidopsis thaliana [Nozawa 2005]
- flower (very low expression level of IMD1); Arabidopsis thaliana [Nozawa 2005]
- leaf; Arabidopsis thaliana [He 2013]
- root (high expression level of IMD1 and IMD2); Arabidopsis thaliana [Nozawa 2005]
- rosette leaf (high expression level of IMD3 and IMD2); Arabidopsis thaliana [Nozawa 2005]
- stem; Arabidopsis thaliana [Nozawa 2005]

Post-translational modification:
- absence of either intra- or inter-subunit disulfide bonds; Sulfurisphaera tokodaii [Suzuki 1997]

Variants:
- one or a combination of amino acid(s) in 3-isopropylmalate dehydrogenase is/are substituted by a residue(s) found in the Escherichia coli enzyme at the same position(s). The best mutant, which contains three amino acid substitutions, shows a 17fold higher specific activity at 25°C compared to the original wild-type enzyme while retaining high thermal stability. The kinetic and thermodynamic parameters of the mutant show similar patterns along the reaction coordinate to those of the mesophilic enzyme; Thermus thermophilus [Akanuma 2019]
- results show that, for residues with non-polar side chains, when positioned at residue 253, the thermostabilities of their corresponding mutants correlate positively with the relative hydrophobicities of the side chains; Bacillus subtilis [Ohkuri 2007]
- two ancestral sequences of 3-isopropylmalate dehydrogenase are designed by an ancestral sequence reconstruction technique based on a phylogenetic analysis of extant homologous amino acid sequences. Genes encoding the designed sequences are artificially synthesized and expressed in Escherichia coli. The ancestral sequence reconstruction can produce a thermally stable enzyme with catalytic properties adapted to low-temperature reactions; synthetic construct [Furukawa 2020]
- A172D (enhanced thermostability compared to wild-type enzyme); Thermus thermophilus [Akanuma 1997]
- A172D (melting temperature is reduced by 2.7°C compared to wild-type enzyme); Thermus thermophilus [Qu 2001]
- A172E (enhanced thermostability compared to wild-type enzyme); Thermus thermophilus [Akanuma 1997]
- A172F (melting temperature is increased by 1.8°C compared to wild-type enzyme); Thermus thermophilus [Qu 2001]
- A172F (mutation causes rearrangement in domain structure, which leads to a higher thermostability compared to wild-type enzyme); Thermus thermophilus [Qu 2001]
- A172G (melting temperature is reduced by 0.3°C compared to wild-type enzyme, crystal structure is similar to that of the wild-type enzyme); Thermus thermophilus [Qu 2001]
- A172I (melting temperature is increased by 2°C compared to wild-type enzyme); Thermus thermophilus [Qu 2001]
- A172L (melting temperature is increased by 3°C compared to wild-type enzyme); Thermus thermophilus [Qu 2001]
- A172L (mutation causes rearrangement in domain structure, which leads to a higher thermostability compared to wild-type enzyme); Thermus thermophilus [Qu 2001]
- A172L (the mutant shows improved thermal stability compared to the wild type enzyme); Thermus thermophilus [Sharma 2015]
- A172N (enhanced thermostability compared to wild-type enzyme); Thermus thermophilus [Akanuma 1997]
- A172Q (enhanced thermostability compared to wild-type enzyme); Thermus thermophilus [Akanuma 1997]
- A172V (melting temperature is increased by 1°C compared to wild-type enzyme, crystal structure is similar to that of the wild-type enzyme); Thermus thermophilus [Qu 2001]
- A172V (mutation improves thermal stability, without significantly changing its catalytic properties); Thermus thermophilus [Kotsuka 1996]
- A259S/F261P (Tm-value of mutant enzyme is 1.1°C higher than Tm-value of wild-type enzyme); Sulfurisphaera tokodaii [Miyazaki 2001]
- A266S (the mutant shows reduced catalytic efficiency compared to the wild type enzyme); Shewanella benthica [Hamajima 2016]
- A268I (the mutant shows reduced catalytic efficiency compared to the wild type enzyme); Shewanella oneidensis [Hamajima 2016]
- A31G/G43A/A709G (optimum temperature is shifted to lower temperatures compared to wild-type enzyme, activity is less temperature dependent than that of the wild-type, resulting in higher activity at temperatures below 60°C, improved turnover-numbers at 40°Cm increase in Km-values, slight loss of thermal stability); Thermus thermophilus [Suzuki 2001]
- A335E (site-directed mutagenesis, exchange of a residue for that of ancestral mutants, the mutant shows increased thermal stability compared to the wild-type enzyme, the mutant shows increased thermal stability compared to the wild-type enzyme); Thermus thermophilus [Watanabe 2006a]
- A335E site-directed mutagenesis, exchange of a cofactor binding residue to the residue of the ancestral mutant, the mutant shows increased thermal stability compared to the wild-type enzyme; Thermus thermophilus [Watanabe 2006b]
- C275T (similar pH-dependence to that of the wild-type enzyme, improved binding affinities for both D-3-isopropylmalate and NAD+ result in an improved catalytic efficiency, mutant enzyme retains thermal stability); Thermus thermophilus [Suzuki 2001]
- D184H (site-directed mutagenesis, exchange of a residue for that of ancestral mutants, the mutant shows increased catalytic efficiency with NAD+ compared to the wild-type enzyme); Thermus thermophilus [Watanabe 2006a]
- D184H site-directed mutagenesis, exchange of a cofactor binding residue to the residue of the ancestral mutant, the mutant shows increased thermal stability compared to the wild-type enzyme; Thermus thermophilus [Watanabe 2006b]
- D217A (the mutant retains 1.1% of the catalytic activity of the wild type enzyme); Thermus thermophilus [Graczer 2016]
- D236R/D289K/I290Y/A296V/G337Y (engineering of the enzyme by site-directed mutagenesis in the cofactor binding pocket to utilize NADP+ as cofactor instead of NAD+, specificity change of factor 20000, modified cofactor binding structure, the mutant shows the same specificity for NADP+ as the wild-type enzyme for NAD+, overview); Escherichia coli [Lunzer 2005]
- D241A (the mutant shows a drastic decrease in the kcat value (0.06% compared to that of the wild type enzyme)); Thermus thermophilus [Graczer 2016]
- D245A (the mutant retains 10.5% of the catalytic activity of the wild type enzyme); Thermus thermophilus [Graczer 2016]
- D264N (inactive); Arabidopsis thaliana [Lee 2016]
- D288N (inactive); Arabidopsis thaliana [Lee 2016]
- D292N (the mutant shows strongly reduced catalytic efficiency compared to the wild type enzyme); Arabidopsis thaliana [Lee 2016]
- designing thermostable 3-isopropylmalate dehydrogenase designed by using a phylogenetic tree and ancestral mutant sequences, overview; Thermus thermophilus [Watanabe 2006b]
- E253A (specific activity: 4.7 unit/mg, Km: 0.016 mM (3-isopropylmalate), 0.246 mM (NAD), kcat: 14.9/sec); Bacillus subtilis [Ohkuri 2007]
- E253F (specific activity: 7.6 unit/mg); Bacillus subtilis [Ohkuri 2007]
- E253G (specific activity: 5.9 unit/mg); Bacillus subtilis [Ohkuri 2007]
- E253I (specific activity: 7.4 unit/mg); Bacillus subtilis [Ohkuri 2007]
- E253K (when a lysine is the position 253 the protein dissociates); Bacillus subtilis [Ohkuri 2007]
- E253L (specific activity: 7.6 unit/mg, Km: 0.0122 mM (3-isopropylmalate), 0.474 mM (NAD), kcat: 13.7/sec); Bacillus subtilis [Ohkuri 2007]
- E253Q (specific activity: 7 unit/mg, Km: 0.0189 mM (3-isopropylmalate), 0.273 mM (NAD), kcat: 9.9/sec. this mutant is more thermostable than the other mutants); Bacillus subtilis [Ohkuri 2007]
- E253V (specific activity: 9 unit/mg, Km: 0.0244 mM (3-isopropylmalate), 0.171 mM (NAD), kcat: 12.4/sec); Bacillus subtilis [Ohkuri 2007]
- E253W (specific activity: 5.2 unit/mg, Km: 0.0254 mM (3-isopropylmalate), 0.244 mM (NAD), kcat: 8.3/sec); Bacillus subtilis [Ohkuri 2007]
- E270A (the mutant exhibits largely reduced (about 1%) catalytic activity and negligible activation by K+ compared to the wild type enzyme); Thermus thermophilus [Graczer 2015]
- E270A (the mutation leads to a significant increase in the Km value for NAD+ compared to the wild type enzyme); Thermus thermophilus [Graczer 2016]
- E57V/R85M/Y86A/M208T/F217Y/V238M/R310M (no (2R,3S)-3-isopropylmalate dehydrogenase activity detected); Thermus thermophilus [Suzuki 2010]
- E57V/S72I/R85M/Y86A/F217Y/V238M/R310M (no (2R,3S)-3-isopropylmalate dehydrogenase activity detected); Thermus thermophilus [Suzuki 2010]
- E57V/S72I/R85M/Y86A/M208T/F217Y/R310M (in comparison to mutant H15Y/E57V/S72I/R85M/Y86A/M208T/F217Y/V238M/R310M this mutant shows a significant decrease in kcat ((2R,3S)-3-isopropylmalate), alteration of Km value only moderate); Thermus thermophilus [Suzuki 2010]
- E57V/S72I/R85M/Y86A/M208T/F217Y/V238M (in comparison to mutant H15Y/E57V/S72I/R85M/Y86A/M208T/F217Y/V238M/R310M this mutant shows a significant decrease in kcat ((2R,3S)-3-isopropylmalate), alteration of Km value only moderate); Thermus thermophilus [Suzuki 2010]
- E57V/S72I/R85M/Y86A/M208T/F217Y/V238M/R310M (in comparison to mutant H15Y/E57V/S72I/R85M/Y86A/M208T/F217Y/V238M/R310M this mutant shows a larger kcat ((2R,3S)-3-isopropylmalate) and a larger Km((2R,3S)-3-isopropylmalate) or (NAD+) temperatures giving half of the initial activity is 87.8 °C); Thermus thermophilus [Suzuki 2010]
- E57V/S72I/R85M/Y86A/M208T/V238M/R310M (in comparison to mutant H15Y/E57V/S72I/R85M/Y86A/M208T/F217Y/V238M/R310M this mutant shows a significant decrease in kcat ((2R,3S)-3-isopropylmalate), alteration of Km value only moderate); Thermus thermophilus [Suzuki 2010]
- E57V/S72I/R85V/Y86A/M208T/F217Y/V238M/R310M (no (2R,3S)-3-isopropylmalate dehydrogenase activity detected); Thermus thermophilus [Suzuki 2010]
- E87G (mutation does not affect the dissociation constant from the binary complex, but does greatly increase the KM-values); Thermus thermophilus [Dean 1995]
- E87Q (mutation does not affect the dissociation constant from the binary complex, but does greatly increase the KM-values); Thermus thermophilus [Dean 1995]
- F137L (mutation to corresponding residue of isoform IMPDH2, reduces activity toward 3-(2'-methylthio)-ethylmalate by 200fold, but enhances catalytic efficiency with 3-isopropylmalate to levels observed with isoform IPMDH2); Arabidopsis thaliana [He 2011a]
- F145S (random mutagenesis, the mutation alters the Km values for NAD+ and/or the kcat value, the mutant shows reduced thermostability compared to the wild-type enzyme); Sulfurisphaera tokodaii [Sasaki 2008]
- F3S (random mutagenesis, the mutation alters the Km values for NAD+ and/or the kcat value, the mutant shows reduced thermostability compared to the wild-type enzyme); Sulfurisphaera tokodaii [Sasaki 2008]
- F3S/L288P (random mutagenesis, the mutation alters the Km values for NAD+ and/or the kcat value, the mutant shows reduced thermostability compared to the wild-type enzyme. The MA153 strain containing a doubly mutated leuB gene grows more rapidly than does Escherichia coli MA153 containing the wild-type leuB gene in leucine-free M9 minimal liquid medium); Sulfurisphaera tokodaii [Sasaki 2008]
- F3S/S232G (random mutagenesis, the mutation alters the Km values for NAD+ and/or the kcat value, the mutant shows reduced thermostability compared to the wild-type enzyme. The MA153 strain containing a doubly mutated leuB gene grows more rapidly than does Escherichia coli MA153 containing the wild-type leuB gene in leucine-free M9 minimal liquid medium); Sulfurisphaera tokodaii [Sasaki 2008]
- F53L (site-directed mutagenesis, exchange of a residue for that of ancestral mutants, the mutant shows increased catalytic efficiency with NAD+ compared to the wild-type enzyme); Thermus thermophilus [Watanabe 2006a]
- F53L site-directed mutagenesis, exchange of a cofactor binding residue to the residue of the ancestral mutant, the mutant shows decreased thermal stability compared to the wild-type enzyme; Thermus thermophilus [Watanabe 2006b]
- G154A (Tm-value of mutant enzyme is 1.9°C higher than Tm-value of wild-type enzyme); Sulfurisphaera tokodaii [Miyazaki 2001]
- G240A (decreased thermostability); Thermus thermophilus [Moriyma 1995]
- G376A (optimum temperature is shifted to lower temperatures compared to wild-type enzyme, activity is less temperature dependent than that of the wild-type, resulting in higher activity at temperatures below 60°C, improved turnover-numbers at 40°C, increase in Km-values, mutant enzyme retains thermal stability); Thermus thermophilus [Suzuki 2001]
- G43A (optimum temperature is shifted to lower temperatures compared to wild-type enzyme, activity is less temperature dependent than that of the wild-type, resulting in higher activity at temperatures below 60°C, improved turnover-numbers at 40°C, increase ion Km-values, slight loss of thermal stability); Thermus thermophilus [Suzuki 2001]
- H15Y/E57V/S72I/R85M/Y86A/M208T/F217Y/V238M/R310M (TtHICDH variant with considerably higher IPMDH activity than double mutant R85V/Y86A, Km ((2R,3S)-3-isopropylmalate) or (NAD+) lower than wild-type HICDH but still considerably higher than wild-type (2R,3S)-3-isopropylmalate dehydrogenase, kcat ((2R,3S)-3-isopropylmalate) much higher than wild-type HICDH but still considerably lower than wild-type (2R,3S)-3-isopropylmalate dehydrogenase, temperatures giving half of the initial activity is 79.9 °C, crystal structure determined at 2.4 A, mutant is a homotetramer); Thermus thermophilus [Suzuki 2010]
- H179K (site-directed mutagenesis, exchange of a residue for that of ancestral mutants, the mutant shows increased catalytic efficiency with NAD+ compared to the wild-type enzyme); Thermus thermophilus [Watanabe 2006a]
- H179K site-directed mutagenesis, exchange of a cofactor binding residue to the residue of the ancestral mutant, the mutant shows decreased thermal stability compared to the wild-type enzyme; Thermus thermophilus [Watanabe 2006b]
- I268A (the mutant shows reduced catalytic efficiency compared to the wild type enzyme); Shewanella benthica [Hamajima 2016]
- I68L/I142T/K335E (random mutagenesis, the mutation alters the Km values for NAD+ and/or the kcat value, the mutant shows reduced thermostability compared to the wild-type enzyme); Sulfurisphaera tokodaii [Sasaki 2008]
- K152R (Tm-value of mutant enzyme is 0.4°C lower than Tm-value of wild-type enzyme); Sulfurisphaera tokodaii [Miyazaki 2001]
- K152R/G154A (Tm-value of mutant enzyme is 1.2°C higher than Tm-value of wild-type enzyme); Sulfurisphaera tokodaii [Miyazaki 2001]
- K185A (the mutant shows a drastic decrease in the kcat value (0.06% compared to that of the wild type enzyme)); Thermus thermophilus [Graczer 2016]
- K232M (inactive); Arabidopsis thaliana [Lee 2016]
- L106M (the mutant shows increased catalytic efficiency compared to the wild type enzyme); Shewanella oneidensis [Hamajima 2016]
- L132A (the mutant shows reduced catalytic efficiency compared to the wild type enzyme); Arabidopsis thaliana [Lee 2016]
- L133A (the mutant shows reduced catalytic efficiency compared to the wild type enzyme); Arabidopsis thaliana [Lee 2016]
- L133F (mutation to corresponding residue of isoform IMPDH1, enhances catalytic efficiency with 3-(2'-methylthio)ethylmalate about100fold and reduces activity for 3-isopropylmalate); Arabidopsis thaliana [He 2011a]
- L134F (mutation to corresponding residue of isoform IMPDH1, reduces activity toward 3-(2'-methylthio)-ethylmalate, but enhances catalytic efficiency with 3-isopropylmalate); Arabidopsis thaliana [He 2011a]
- L134N (site-directed mutagenesis, exchange of a residue for that of ancestral mutants, the mutant shows increased thermal stability compared to the wild-type enzyme, the mutant shows highly increased thermal stability compared to the wild-type enzyme); Thermus thermophilus [Watanabe 2006a]
- L134N site-directed mutagenesis, exchange of a cofactor binding residue to the residue of the ancestral mutant, the mutant shows increased thermal stability compared to the wild-type enzyme; Thermus thermophilus [Watanabe 2006b]
- L134N/V181T/P324T/A335E (site-directed mutagenesis, exchange of residues for those of ancestral mutants, the mutant shows increased thermal stability compared to the wild-type enzyme, the mutant shows increased thermal stability compared to the wild-type enzyme); Thermus thermophilus [Watanabe 2006a]
- L204F (higher thermostability compared to wild-type enzyme, denaturation rates at 68°C and 70°C are slower); Thermus thermophilus [Aoshima 1997]
- L246E/V249M (decreased thermostability); Thermus thermophilus [Moriyma 1995]
- L288P (random mutagenesis, the mutation alters the Km values for NAD+ and/or the kcat value, the mutant shows reduced thermostability compared to the wild-type enzyme); Sulfurisphaera tokodaii [Sasaki 2008]
- L328S (random mutagenesis, the mutation alters the Km values for NAD+ and/or the kcat value, the mutant shows reduced thermostability compared to the wild-type enzyme); Sulfurisphaera tokodaii [Sasaki 2008]
- L336P (random mutagenesis, the mutation alters the Km values for NAD+ and/or the kcat value, the mutant shows reduced thermostability compared to the wild-type enzyme); Sulfurisphaera tokodaii [Sasaki 2008]
- M106L (the mutant shows reduced catalytic efficiency compared to the wild type enzyme); Shewanella benthica [Hamajima 2016]
- M256A (mutation increases thermostability by 6°C in comparison to wild-type); Bacillus subtilis [Ohkuri 2003]
- M256F (mutation decreases thermostability by 4°C in comparison to wild-type); Bacillus subtilis [Ohkuri 2003]
- M256I (no effect); Bacillus subtilis [Ohkuri 2003]
- M256L (no effect); Bacillus subtilis [Ohkuri 2003]
- M256V (mutation increases thermostability by 2°C in comparison to wild-type); Bacillus subtilis [Ohkuri 2003]
- M91L/I95L (Tm-value of mutant enzyme is 3.2°C higher than Tm-value of wild-type enzyme); Sulfurisphaera tokodaii [Miyazaki 2001]
- M91L/I95L/K152R/G154A/A259S/F261P/Y282L (Tm-value of mutant enzyme is 0.4°C higher than Tm-value of wild-type enzyme); Sulfurisphaera tokodaii [Miyazaki 2001]
- N102A (the mutant retains 13% of the catalytic activity of the wild type enzyme); Thermus thermophilus [Graczer 2016]
- N234A (inactive); Arabidopsis thaliana [Lee 2016]
- N234D (inactive); Arabidopsis thaliana [Lee 2016]
- P324T (site-directed mutagenesis, exchange of a residue for that of ancestral mutants, the mutant shows increased thermal stability compared to the wild-type enzyme, the mutant shows increased thermal stability compared to the wild-type enzyme); Thermus thermophilus [Watanabe 2006a]
- P324T site-directed mutagenesis, exchange of a cofactor binding residue to the residue of the ancestral mutant, the mutant shows increased thermal stability compared to the wild-type enzyme; Thermus thermophilus [Watanabe 2006b]
- P56E (site-directed mutagenesis, exchange of a residue for that of ancestral mutants, the mutant shows increased catalytic efficiency with NAD+ compared to the wild-type enzyme); Thermus thermophilus [Watanabe 2006a]
- P56E site-directed mutagenesis, exchange of a cofactor binding residue to the residue of the ancestral mutant, the mutant shows increased thermal stability compared to the wild-type enzyme; Thermus thermophilus [Watanabe 2006b]
- R136A (inactive); Arabidopsis thaliana [Lee 2016]
- R136K (the mutant shows very strongly reduced catalytic efficiency compared to the wild type enzyme); Arabidopsis thaliana [Lee 2016]
- R146A (the mutant shows strongly reduced catalytic efficiency compared to the wild type enzyme); Arabidopsis thaliana [Lee 2016]
- R146K (the mutant shows strongly reduced catalytic efficiency compared to the wild type enzyme); Arabidopsis thaliana [Lee 2016]
- R174A (inactive); Arabidopsis thaliana [Lee 2016]
- R174K (the mutant shows strongly reduced catalytic efficiency compared to the wild type enzyme); Arabidopsis thaliana [Lee 2016]
- R284G (random mutagenesis, the mutation alters the Km values for NAD+ and/or the kcat value, the mutant shows reduced thermostability compared to the wild-type enzyme); Sulfurisphaera tokodaii [Sasaki 2008]
- R58L (site-directed mutagenesis, exchange of a residue for that of ancestral mutants, the mutant shows increased catalytic efficiency with NAD+ compared to the wild-type enzyme); Thermus thermophilus [Watanabe 2006a]
- R58L site-directed mutagenesis, exchange of a cofactor binding residue to the residue of the ancestral mutant, the mutant shows decreased thermal stability compared to the wild-type enzyme; Thermus thermophilus [Watanabe 2006b]
- R85V/Y86A (TtHICDH variant with high IPMDH activity, Km ((2R,3S)-3-isopropylmalate) or (NAD+) lower than wild-type HICDH but still considerably higher than wild-type (2R,3S)-3-isopropylmalate dehydrogenase, kcat ((2R,3S)-3-isopropylmalate) higher than wild-type HICDH but still considerably lower than wild-type (2R,3S)-3-isopropylmalate dehydrogenase, temperatures giving half of the initial activity is 92.5 °C); Thermus thermophilus [Suzuki 2010]
- S226R (Km-value for NADP+ is about 40% compared to wild-type enzyme, Km-value for NAD+ is 2.6fold higher compared to wild-type enzyme); Thermus thermophilus [Chen 1996]
- S226R/D278K/I279Y (Km-value for NADP+ is about 0.8% compared to wild-type enzyme, Km-value for NAD+ is 153fold higher compared to wild-type enzyme); Thermus thermophilus [Chen 1996]
- S261N (site-directed mutagenesis, exchange of a residue for that of ancestral mutants, the mutant shows slightly increased catalytic efficiency with NAD+ compared to the wild-type enzyme); Thermus thermophilus [Watanabe 2006a]
- S261N site-directed mutagenesis, exchange of a cofactor binding residue to the residue of the ancestral mutant, the mutant shows decreased thermal stability compared to the wild-type enzyme; Thermus thermophilus [Watanabe 2006b]
- S266A (the mutant shows reduced catalytic efficiency compared to the wild type enzyme); Shewanella oneidensis [Hamajima 2016]
- S72I/R85M/Y86A/M208T/F217Y/V238M/R310M (in comparison to mutant H15Y/E57V/S72I/R85M/Y86A/M208T/F217Y/V238M/R310M this mutant shows a significant decrease in kcat ((2R,3S)-3-isopropylmalate), alteration of Km value only moderate); Thermus thermophilus [Suzuki 2010]
- T16V site-directed mutagenesis, exchange of a cofactor binding residue to the residue of the ancestral mutant, the mutant shows increased thermal stability compared to the wild-type enzyme; Thermus thermophilus [Watanabe 2006b]
- V126A (the mutation decreases the KM value of DL-3-isopropylmalate at 60°C in comparison to wild-type); Thermus thermophilus [Suzuki 2002]
- V126E (the mutation increases the KM value of DL-3-isopropylmalate at 60°C in comparison to wild-type); Thermus thermophilus [Suzuki 2002]
- V126F (the mutation increases the KM value of DL-3-isopropylmalate at 60°C in comparison to wild-type); Thermus thermophilus [Suzuki 2002]
- V126G (the mutation decreases the KM value of DL-3-isopropylmalate at 60°C in comparison to wild-type); Thermus thermophilus [Suzuki 2002]
- V126I (the mutation increases the KM value of DL-3-isopropylmalate at 60°C in comparison to wild-type); Thermus thermophilus [Suzuki 2002]
- V126L (the mutation increases the KM value of DL-3-isopropylmalate at 60°C in comparison to wild-type); Thermus thermophilus [Suzuki 2002]
- V126M (the mutation increases the KM value of DL-3-isopropylmalate at 60°C in comparison to wild-type); Thermus thermophilus [Suzuki 2002]

References:
[Kohlhaw 1988] Kohlhaw, G.B. beta-Isopropylmalate dehydrogenase from yeast (1988), Methods Enzymol., 166, 429-435.
[Sekiguchi 1984] Sekiguchi, T.; Harada, Y.; Shishido, K.; Nosoh, Y. Cloning of beta-isopropylmalate dehydrogenase gene from Bacillus coagulans in Escherichia coli and purification and properties of the enzyme (1984), Biochim. Biophys. Acta, 788, 267-273.
[Hsu 1980] Hsu, Y.P.; Kohlhaw, G.B. Leucine biosynthesis in Saccharomyces cerevisiae. Purification and characterization of beta-isopropylmalate dehydrogenase (1980), J. Biol. Chem., 255, 7255-7260.
[Parsons 1970] Parsons, S.J.; Burns, R.O. beta-Isopropylmalate dehydrogenase (Salmonella typhimurium) (1970), Methods Enzymol., 17A, 793-799.
[Rabin 1969] Rabin, R.; Urbano, C.; Ajl, S.J. Isoenzymes of beta-isopropylmalate dehydrogenase from Pseudomonas aeruginosa (1969), Arch. Biochem. Biophys., 134, 259-261.
[Searles 1988] Searles, L.L.; Calvo, J.M. Permeabilized cell and radiochemical assay for beta-isopropylmalate dehydrogenase (1988), Methods Enzymol., 166, 225-229.
[Dean 1995] Dean, A.M.; Dvorak, L. The role of glutamate 87 in the kinetic mechanism of Thermus thermophilus isopropylmalate dehydrogenase (1995), Protein Sci., 4, 2156-2167.
[Suzuki 2001] Suzuki, T.; Yasugi, M.; Arisaka, F.; Yamagishi, A.; Oshima, T. Adaptation of a thermophilic enzyme, 3-isopropylmalate dehydrogenase, to low temperatures (2001), Protein Eng., 14, 85-91.
[Aoshima 1997] Aoshima, M.; Oshima, T. Stabilization of Escherichia coli isopropylmalate dehydrogenase by single amino acid substitution (1997), Protein Eng., 10, 249-254.
[Akanuma 1997] Akanuma, S.; Qu, C.; Yamagishi, A.; Tanaka, N.; Oshima, T. Effect of polar side chains at position 172 on thermal stability of 3-isopropylmalate dehydrogenase from Thermus thermophilus (1997), FEBS Lett., 410, 141-144.
[Chen 1996] Chen, R.; Greer, A.; Dean, A.M. Redesigning secondary structure to invert coenzyme specificity in isopropylmalate dehydrogenase (1996), Proc. Natl. Acad. Sci. USA, 93, 12171-12176.
[Qu 2001] Qu, C.; Akanuma, S.; Tanaka, N.; Moriyama, H.; Oshima, T. Design, X-ray crystallography, molecular modelling and thermal stability studies of mutant enzymes at site 172 of 3-isopropylmalate dehydrogenase from Thermus thermophilus (2001), Acta Crystallogr. Sect. D, 57, 225-232.
[Yoda 1995] Yoda, E.; Anraku, Y.; Kirino, H.; Wakagi, T.; Oshima, T. Purification and characterization of 3-isopropylmalate dehydrogenase from a thermoacidophilic archaebacterium Sulfolobus sp. strain 7 (1995), FEMS Microbiol. Lett., 131, 243-247.
[Kawaguchi 1993] Kawaguchi, H.; Inagaki, K.; Kuwata, Y.; Tanaka, H.; Tano, T. 3-Isopropylmalate dehydrogenase from chemolithoautotroph Thiobacillus ferrooxidans: DNA sequence, enzyme purification, and characterization (1993), J. Biochem., 114, 370-377.
[Moriyma 1995] Moriyma, H.; Onodera, K.; Sakurai, M.; Tanaka, N.; Kirino-Kagawa, H.; Oshima, T.; Katsube, Y. The crystal structures of mutated 3-isopropylmalate dehydrogenase from Thermus thermophilus HB8 and their relationship to the thermostability of the enzyme (1995), J. Biochem., 117(2), 408-413.
[Suzuki 2002] Suzuki, T.; Yasugi, M.; Arisaka, F.; Oshima, T.; Yamagishi, A. Cold-adaptation mechanism of mutant enzymes of 3-isopropylmalate dehydrogenase from Thermus thermophilus (2002), Protein Eng., 15, 471-476.
[Ohkuri 2003] Ohkuri, T.; Yamagishi, A. Increased thermal stability against irreversible inactivation of 3-isopropylmalate dehydrogenase induced by decreased van der Waals volume at the subunit interface (2003), Protein Eng., 16, 615-621.
[Nozawa 2005] Nozawa, A.; Takano, J.; Miwa, K.; Nakagawa, Y.; Fujiwara, T. Cloning of cDNAs encoding isopropylmalate dehydrogenase from Arabidopsis thaliana and accumulation patterns of their transcripts (2005), Biosci. Biotechnol. Biochem., 69, 806-810.
[Watanabe 2006a] Watanabe, K.; Yamagishi, A. The effects of multiple ancestral residues on the Thermus thermophilus 3-isopropylmalate dehydrogenase (2006), FEBS Lett., 580, 3867-3871.
[Watanabe 2006b] Watanabe, K.; Ohkuri, T.; Yokobori, S.; Yamagishi, A. Designing thermostable proteins: ancestral mutants of 3-isopropylmalate dehydrogenase designed by using a phylogenetic tree (2006), J. Mol. Biol., 355, 664-674.
[Lunzer 2005] Lunzer, M.; Miller, S.P.; Felsheim, R.; Dean, A.M. The biochemical architecture of an ancient adaptive landscape (2005), Science, 310, 499-501.
[Suzuki 1997] Suzuki, T.; Inoki, Y.; Yamagishi, A.; Iwasaki, T.; Wakagi, T.; Oshima, T. Molecular and phylogenetic characterization of isopropylmalate dehydrogenase of a thermoacidophilic archaeon, Sulfolobus sp. strain 7 (1997), J. Bacteriol., 179, 1174-1179.
[Ohkuri 2007] Ohkuri, T.; Yamagishi, A. The effects of mutations at position 253 on the thermostability of the Bacillus subtilis 3-isopropylmalate dehydrogenase subunit interface (2007), J. Biochem., 141, 791-797.
[Sasaki 2008] Sasaki, M.; Uno, M.; Akanuma, S.; Yamagishi, A. Random mutagenesis improves the low-temperature activity of the tetrameric 3-isopropylmalate dehydrogenase from the hyperthermophile Sulfolobus tokodaii (2008), Protein Eng. Des. Sel., 21, 721-727.
[Suzuki 2010] Suzuki, Y.; Asada, K.; Miyazaki, J.; Tomita, T.; Kuzuyama, T.; Nishiyama, M. Enhancement of latent 3-isopropylmalate dehydrogenase activity of promiscuous homoisocitrate dehydrogenase by directed evolution (2010), Biochem. J., 431, 401-410.
[Miyazaki 2001] Miyazaki, J.; Nakaya, S.; Suzuki, T.; Tamakoshi, M.; Oshima, T.; Yamagishi, A. Ancestral residues stabilizing 3-isopropylmalate dehydrogenase of an extreme thermophile: experimental evidence supporting the thermophilic common ancestor hypothesis (2001), J. Biochem., 129, 777-782.
[He 2011a] He, Y.; Galant, A.; Pang, Q.; Strul, J.; Balogun, S.; Jez, J.; Chen, S. Structural and functional evolution of isopropylmalate dehydrogenases in the leucine and glucosinolate pathways of Arabidopsis thaliana (2011), J. Biol. Chem., 286, 28794-28801.
[He 2011b] He, Y.; Chen, L.; Zhou, Y.; Mawhinney, T.; Chen, B.; Kang, B.; Hauser, B.; Chen, S. Functional characterization of Arabidopsis thaliana isopropylmalate dehydrogenases reveals their important roles in gametophyte development (2011), New Phytol., 189, 160-175.
[Graczer 2016] Graczer, E.; Szimler, T.; Garamszegi, A.; Konarev, P.V.; Labas, A.; Olah, J.; Pallo, A.; Svergun, D.I.; Merli, A.; Zavodszky, P.; Weiss, M.S.; Vas, M. Dual role of the active site residues of Thermus thermophilus 3-isopropylmalate dehydrogenase: chemical catalysis and domain closure (2016), Biochemistry, 55, 560-574.
[Hamajima 2016] Hamajima, Y.; Nagae, T.; Watanabe, N.; Ohmae, E.; Kato-Yamada, Y.; Kato, C. Pressure adaptation of 3-isopropylmalate dehydrogenase from an extremely piezophilic bacterium is attributed to a single amino acid substitution (2016), Extremophiles, 20, 177-186.
[Graczer 2015] Graczer, E.; Pallo, A.; Olah, J.; Szimler, T.; Konarev, P.V.; Svergun, D.I.; Merli, A.; Zavodszky, P.; Weiss, M.S.; Vas, M. Glutamate 270 plays an essential role in K+-activation and domain closure of Thermus thermophilus isopropylmalate dehydrogenase (2015), FEBS Lett., 589, 240-245.
[Lee 2016] Lee, S.G.; Nwumeh, R.; Jez, J.M. Structure and mechanism of isopropylmalate dehydrogenase from Arabidopsis thaliana: insights on leucine and aliphatic glucosinolate biosynthesis (2016), J. Biol. Chem., 291, 13421-13430.
[Sharma 2015] Sharma, R.; Sastry, G.N. Deciphering the dynamics of non-covalent interactions affecting thermal stability of a protein: molecular dynamics study on point mutant of Thermus thermophilus isopropylmalate dehydrogenase (2015), PLoS ONE, 10, e0144294.
[He 2013] He, Y.; Dai, S.; Dufresne, C.; Zhu, N.; Pang, Q.; Chen, S. Integrated proteomics and metabolomics of Arabidopsis acclimation to gene-dosage dependent perturbation of isopropylmalate dehydrogenases (2013), PLoS ONE, 8, e57118.
[Kotsuka 1996] Kotsuka, T.; Akanuma, S.; Tomuro, M.; Yamagishi, A.; Oshima, T. Further stabilization of 3-isopropylmalate dehydrogenase of an extreme thermophile, Thermus thermophilus, by a suppressor mutation method (1996), J. Bacteriol., 178, 723-727 .
[Ohmae 2018] Ohmae, E.; Hamajima, Y.; Nagae, T.; Watanabe, N.; Kato, C. Similar structural stabilities of 3-isopropylmalate dehydrogenases from the obligatory piezophilic bacterium Shewanella benthica strain DB21MT-2 and its atmospheric congener S. oneidensis strain MR-1 (2018), Biochim. Biophys. Acta Proteins Proteom., 1866, 680-691 .
[Khan 2020] Khan, M.S.; Gargiulo, S.; Soumillion, P. Promiscuous activity of 3-isopropylmalate dehydrogenase produced at physiological level affords Escherichia coli growth on D-malate (2020), FEBS Lett., 594, 2421-2430 .
[Tang 2020] Tang, X.; Chen, H.; Gu, Z.; Zhang, H.; Chen, Y.Q.; Song, Y.; Chen, W. Role of g6pdh and leuB on lipid accumulation in Mucor circinelloides (2020), J. Agric. Food Chem., 68, 4245-4251 .
[Furukawa 2020] Furukawa, R.; Toma, W.; Yamazaki, K.; Akanuma, S. Ancestral sequence reconstruction produces thermally stable enzymes with mesophilic enzyme-like catalytic properties (2020), Sci. Rep., 10, 15493 .
[Chen 2021] Chen, L.Q.; Chhajed, S.; Zhang, T.; Collins, J.M.; Pang, Q.; Song, W.; He, Y.; Chen, S. Protein complex formation in methionine chain-elongation and leucine biosynthesis (2021), Sci. Rep., 11, 3524 .
[Akanuma 2019] Akanuma, S.; Bessho, M.; Kimura, H.; Furukawa, R.; Yokobori, S.; Yamagishi, A. Establishment of mesophilic-like catalytic properties in a thermophilic enzyme without affecting its thermal stability (2019), Sci. Rep., 9, 9346 .